Pantothenate biosynthesis I

Organism: Oryza sativa
Source: Plant Reactome R-OSA-1119496; GO: pantothenate biosynthetic process (GO:0015940)

pantothenate biosynthesis I
Developed by Gramene.org

Part of: Cofactor biosyntheses

Steps in order:

(1) Branched-chain amino acid aminotransferase
Reaction: 2OG + L-Val → KIV + L-Glu
Takes place in: cytosol
Enzyme or catalyst: branched-chain-amino-acid transaminase, branched-chain-amino-acid:2-oxoglutarate transaminase activity (EC 2.6.1.42)
L-valine is converted to 2-keto-isovalerate by enzymatic activity of branched-chain amino acid aminotransferase.
Where:
  2OG = 2-oxoglutarate(2-)
  L-Val = L-valine zwitterion
  KIV = 3-methyl-2-oxobutanoate
  L-Glu = L-glutamate(1-)
  branched-chain-amino-acid transaminase = any of aminotransferase domain containing protein (LOC_OS10G40200.1), aminotransferase domain containing protein (LOC_OS05G48450.1) (Os05g0558400), aminotransferase domain containing protein (LOC_OS04G47190.1) (Os04g0559400), aminotransferase domain containing protein (LOC_OS03G01600.1) (Os03g0106400), aminotransferase domain containing protein (LOC_OS02G17330.1) (LOC_Os10g40200), aminotransferase (LOC_OS03G24460.1)
Follows, from another pathway: dihydroxy-acid dehydratase (in Valine biosynthesis)
Leads to: step 2

(2) 3-methyl-2-oxobutanoate hydroxymethyltransferase
Reaction: 5,10-methylene-THF + KIV + H2O → 2-dehydropantoate + THF
Takes place in: cytosol
Enzyme or catalyst: 3-methyl-2-oxobutanoate hydroxymethyltransferase, 3-methyl-2-oxobutanoate hydroxymethyltransferase activity (EC 2.1.2.11)
2-keto-isovalerate is converted to 2-dehydropantoate by enzymatic activity of 3-methyl-2-oxobutanate hydroxymethyltransferase.
Where:
  5,10-methylene-THF = (6R)-5,10-methylenetetrahydrofolic acid
  2-dehydropantoate = 2-dehydropantoic acid
  THF = (6S)-5,6,7,8-tetrahydrofolate(2-)
  3-methyl-2-oxobutanoate hydroxymethyltransferase = any of 3-methyl-2-oxobutanoate hydroxymethyltransferase (LOC_OS01G12560.1) (KPHMT1), 3-methyl-2-oxobutanoate hydroxymethyltransferase (LOC_OS01G12570.1) (KPHMT2)
Leads to: step 3

(3) 2-dehydropantoate 2-reductase
Reaction: 2-dehydropantoate + NADPH + H+ → L-pantoate + NADP+
Takes place in: cytosol
Enzyme or catalyst: 2-dehydropantoate 2-reductase, 2-dehydropantoate 2-reductase activity (EC 1.1.1.169)
2-dehydropantoate is converted to L-pantoate by enzymatic activity of 2-dehydropantoate 2-reductase.
Where:
  L-pantoate = (R)-pantoate
  2-dehydropantoate 2-reductase = any of expressed protein (LOC_OS08G16570.1), glycerol-3-phosphate dehydrogenase (LOC_OS07G12640.1) (Os07g0229800)
Leads to: step 4

(4) Pantoate--beta-alanine ligase
Reaction: L-pantoate + b-Ala + ATP → PanK + PPi + AMP
Takes place in: cytosol
Enzyme or catalyst: pantoate--beta-alanine ligase (LOC_OS03G63490.1) (PANC), pantoate-beta-alanine ligase activity (EC 6.3.2.1)
Beta-alanine and L-pantoate are converted to pantothenate by enzymatic activity of pantoate--beta-alanine ligase.
Where:
  b-Ala = beta-alanine zwitterion
  PanK = (R)-pantothenate
Leads on, in another pathway, to: Pantothenate kinase (in Pantothenate and coenzyme A biosynthesis III)

Members (10): KPHMT1, KPHMT2, LOC_OS08G16570.1, LOC_Os03g24460, LOC_Os10g40200, Os03g0106400, Os04g0559400, Os05g0558400, Os07g0229800, PANC